GRIP2 (glutamate receptor interacting protein 2)
Signalling relations curated in SPIKE. Organism: Homo sapiens.

Interacts with: PRLHR (IP) [PMID 11641419]; ALG13 (IP) [PMID 16713569]; ABL1 [PMID 17474147]; GFI1B (IP) [PMID 16713569]; CRK [PMID 17474147]